7,8-dihydroneopterin triphosphate biosynthesis in Streptococcus pyogenes serotype M18 (strain MGAS8232)

Class: Cofactor biosynthesis

Sub-pathway: 7,8-dihydroneopterin triphosphate from GTP
Step 1 of 1: GTP cyclohydrolase 1, gene folE (spyM18_1059), UniProt P0A3E9, EC 3.5.4.16
  GTP + H2O = 7,8-dihydroneopterin 3'-triphosphate + formate + H(+) [RHEA:17473]
